Pathway: dTTP biosynthesis
Organism: Francisella tularensis subsp. holarctica (strain LVS)

Class: Pyrimidine metabolism

Member: Thymidylate synthase, gene thyA (FTL_0715), UniProt Q2A486, EC 2.1.1.45
  dUMP + (6R)-5,10-methylene-5,6,7,8-tetrahydrofolate = 7,8-dihydrofolate + dTMP [RHEA:12104]
  Location: Cytoplasm
  Function: Catalyzes the reductive methylation of 2'-deoxyuridine-5'-monophosphate (dUMP) to 2'-deoxythymidine-5'-monophosphate (dTMP) while utilizing 5,10-methylenetetrahydrofolate (mTHF) as the methyl donor and reductant in the reaction, yielding dihydrofolate (DHF) as a by-product. This enzymatic reaction provides an intracellular de novo source of dTMP, an essential precursor for DNA biosynthesis.
  Evidence for the pathway: by sequence model
